A biochemical reaction

Equation:
UDP-glucose + cis-p-Coumarate <=> 4'-O-beta-D-Glucosyl-cis-p-coumarate + UDP

Compounds:
  UDP (C00015, C9H14N2O12P2)
  UDP-glucose (C00029, C15H24N2O17P2)
  cis-p-Coumarate (C06738, C9H8O3)
  4'-O-beta-D-Glucosyl-cis-p-coumarate (C06739, C15H18O8)

Substrate-product pairs:
  UDP / UDP-glucose (RC00005)
  cis-p-Coumarate / 4'-O-beta-D-Glucosyl-cis-p-coumarate (RC00171)

Name of this reaction: UDPglucose:cis-p-coumarate beta-D-glucosyltransferase
KEGG reaction R05324

Enzymes:
  cis-p-coumarate glucosyltransferase (EC 2.4.1.209)

Cross-references:
  RHEA: 13132
